Arsenic: a potentially useful poison for Hedgehog-driven cancers
Arsenic: a potentially useful poison for Hedgehog-driven cancers. G. Praveen Raju. J Clin Invest. 2011 Jan 4;121(1):14-16. PMC3007169, F1

The schematic linearly shows activation of Hh signaling after binding of Hh ligand to the Patched (Ptc) receptor. This results in subsequent localization of the Smo transmembrane protein to the primary cilium, where further signal transduction occurs after proteolytic processing of GLI2 to an activator form, resulting in GLI2 nuclear translocation to transcriptionally activate Hh target genes. Smo inhibitors that are currently in clinical trials for human cancers are shown. ATO inhibits GLI1 and GLI2 proteins downstream of the Smo protein through similar, yet slightly distinct, mechanisms of action (, ).

Text mining of the figure suggests these Homo sapiens genes: SMO, GLI2, GLI1
